Abcc1, Abcb1b, Abcg2 mouse PMID:22545122
Organism: Mus musculus
Type: Gene Ontology causal activity model

Steps, upstream to downstream:
1. activity of Abcb1b [mutant phenotype: PMID 22545122]
   is causally upstream of or within step 2 (neuron differentiation) [mutant phenotype: PMID 22545122]
2. neuron differentiation
   occurs in: neuronal-restricted precursor [PMID 22545122]
3. activity of Abcc1 [mutant phenotype: PMID 22545122]
   is causally upstream of or within step 4 (behavior) [mutant phenotype: PMID 22545122]
4. behavior
   assessment of activity, and anxiety levels revealed behavioral alterations
5. activity of Abcb1b [mutant phenotype: PMID 22545122]
   is causally upstream of or within step 6 (behavior) [mutant phenotype: PMID 22545122]
6. behavior
   assessment of activity, and anxiety levels revealed behavioral alterations
7. activity of Abcc1 [mutant phenotype: PMID 22545122]
   is causally upstream of or within exploration behavior [mutant phenotype: PMID 22545122]
8. activity of Abcb1b [mutant phenotype: PMID 22545122]
   is causally upstream of or within exploration behavior [mutant phenotype: PMID 22545122]
9. activity of Abcc1 [mutant phenotype: PMID 22545122]
   is causally upstream of or within step 10 (tissue homeostasis) [mutant phenotype: PMID 22545122]
10. tissue homeostasis
   occurs in: brain [PMID 22545122]
11. activity of Abcb1b [mutant phenotype: PMID 22545122]
   is causally upstream of or within step 12 (tissue homeostasis) [mutant phenotype: PMID 22545122]
12. tissue homeostasis
   occurs in: brain [PMID 22545122]
13. activity of Abcg2 [mutant phenotype: PMID 22545122]
   is causally upstream of or within step 14 (tissue homeostasis) [mutant phenotype: PMID 22545122]
14. tissue homeostasis
   occurs in: brain [PMID 22545122]

Gene products: Abcb1b, Abcc1, Abcg2